A KEGG ortholog group

Functional classification:
- KEGG Orthology (KO) > Brite Hierarchies > Protein families: genetic information processing > Membrane trafficking
- Membrane trafficking > Exocytosis > Calcium ion-dependent exocytosis > Others

This ortholog is protein lin-7.
KEGG ortholog K19931
Symbol: LIN7

Genes in model organisms:
- Homo sapiens (human): LIN7C, LIN7B, LIN7A
- Mus musculus (house mouse): Lin7a, Lin7b, Lin7c
- Drosophila melanogaster (fruit fly): veli
- Caenorhabditis elegans (nematode): lin-7
- Rattus norvegicus (rat): Lin7b, Lin7c, Lin7a
- Danio rerio (zebrafish): lin7a, lin7c, lin7b

References:
- Butz S et al. A tripartite protein complex with the potential to couple synaptic vesicle exocytosis to cell adhesion in brain. Cell 94:773-82 (1998) PMID:9753324
